A KEGG ortholog group

## Functional classification
KEGG Orthology (KO) > Not Included in Pathway or Brite > Unclassified: genetic information processing > Viral proteins

The ortholog described above: Chlorovirus homospermidine synthase
KEGG ortholog K27429
